cetaben
Rattus norvegicus, Comparative Toxicogenomics Database, MeSH C018246

Cetaben results in increased expression of protein:
- Cat (PMID 6606240)
